# GDP-Fuc:beta-D-Gal-1,3-alpha-D-GalNAc-1,3-alpha-GalNAc-diphosphoundecaprenol alpha-1,2-fucosyltransferase
EC 2.4.1.308
Class: Transferases > Glycosyltransferases > Hexosyltransferases
Systematic name: GDP-beta-L-fucose:beta-D-Gal-(1->3)-alpha-D-GalNAc-(1->3)-alpha-D-GalNAc-diphospho-ditrans,octacis-undecaprenol alpha-1,2-fucosyltransferase
Also called: WbnK

[Reaction]
* GDP-beta-L-fucose + beta-D-Gal-(1->3)-alpha-D-GalNAc-(1->3)-alpha-D-GalNAc-diphospho-ditrans,octacis-undecaprenol = GDP + alpha-L-Fuc-(1->2)-beta-D-Gal-(1->3)-alpha-D-GalNAc-(1->3)-alpha-D-GalNAc-diphospho-ditrans,octacis-undecaprenol

[Reactions in KEGG]
* GDP-L-fucose + beta-D-Gal-(1->3)-alpha-D-GalNAc-(1->3)-alpha-D-GalNAc-diphospho-ditrans,octacis-undecaprenol <=> GDP + alpha-L-Fuc-(1->2)-beta-D-Gal-(1->3)-alpha-D-GalNAc-(1->3)-alpha-D-GalNAc-diphospho-ditrans,octacis-undecaprenol (R10439)

[Substrates]
* GDP-beta-L-fucose; beta-D-Gal-(1->3)-alpha-D-GalNAc-(1->3)-alpha-D-GalNAc-diphospho-ditrans,octacis-undecaprenol

[Products]
* GDP; alpha-L-Fuc-(1->2)-beta-D-Gal-(1->3)-alpha-D-GalNAc-(1->3)-alpha-D-GalNAc-diphospho-ditrans,octacis-undecaprenol

[Comment]
* The enzyme is involved in the biosynthesis of the O-polysaccharide repeating unit of the bacterium Escherichia coli serotype O86.

[Orthologs]
* O86/O127-antigen biosynthesis alpha-1,2-fucosyltransferase (wbnK, wbiQ, K21367)

[History]
* EC 2.4.1.308 created 2013

[References]
* Yi W et al. Escherichia coli O86 O-antigen biosynthetic gene cluster and stepwise enzymatic synthesis of human blood group B antigen tetrasaccharide. J Am Chem Soc 127:2040-1 (2005) PMID:15713070
* Woodward R et al. In vitro bacterial polysaccharide biosynthesis: defining the functions of Wzy and Wzz. Nat Chem Biol 6:418-23 (2010) PMID:20418877
